MNXR193956: reaction in the MetaNetX namespace

Reaction: GDP + alpha-D-Man-(1->3)-alpha-D-Man-(1->3)-beta-D-QuiNAc-PP-Und + H(+) = GDP-alpha-D-mannose + alpha-D-mannosyl-(1->3)-N-acetyl-beta-D-quinovosaminyl-diphospho-ditrans,octacis-undecaprenol
Mass and charge balanced.
EC numbers: 2.4.1

The same reaction in each source database:
- MetaCyc RXN2B4Q-44: GDP-alpha-D-mannose + alpha-D-mannosyl-(1->3)-N-acetyl-beta-D-quinovosaminyl-diphospho-ditrans,octacis-undecaprenol => alpha-D-Man-(1->3)-alpha-D-Man-(1->3)-beta-D-QuiNAc-PP-Und + GDP + H+
